Transcription factor: SHOX2 (SHOX homeobox 2)
Organism: Homo sapiens
Source: CollecTRI
Content: signed transcription factor to target gene interactions collected from curated and text-mined resources

Repressed targets (1):
- ADRB3 (adrenoceptor beta 3): ExTRI, NTNU curated; PMID 23798383

Targets with no sign in the literature, counted as activated by default (7):
- ACAN (aggrecan): TRRUST; PMID 24421874
- ARX (aristaless related homeobox): ExTRI; PMID 22194193
- BMP4 (bone morphogenetic protein 4): ExTRI; PMID 20858598
- LMO1 (LIM domain only 1): ExTRI; PMID 22194193
- NKX2-5 (NK2 homeobox 5): ExTRI; PMID 19166829
- NPPB (natriuretic peptide B): TRRUST; PMID 24421874
- SHOX2 (SHOX homeobox 2): ExTRI; PMID 23455426
